CYP26A1: pathway-derived functional interactions
Reactome functional interaction network. Organism: Homo sapiens.

CYP26A1 acts on [catalysis] CRABP1.